Organism: Homo sapiens
Source: OmniPath curated transcription factor targets

Targets, with the resources that list them (1):
- CDKN2A (cyclin dependent kinase inhibitor 2A): CollecTRI, DoRothEA, HTRI, HTRIdb; PMID 19340300

Transcription factor: ZNF398 (zinc finger protein 398)
